Type: protein
Organism: Homo sapiens

Targets:
[this protein] down-regulates CTNNB1 (indirect). PMID 11940574
[this protein] up-regulates APC by binding. PMID 10911903
[this protein] up-regulates the activity of GSK3B by binding; target in GSK3B/Axin/APC. PMID 10911903
[this protein] up-regulates the activity of GSK3B/Axin/APC (complex) by binding. PMID 10911903
[this protein] down-regulates CTNNB1 by binding. PMID 10911903

Regulator: AXIN2
Identifier: Q9Y2T1
Protein name: Axin-2